Caption: Cordycepin biosynthesis pathway in C. militaris and qRT-PCR results. Bar chart with 4 colors represents the relative expression levels of four genes in response to distinct salt treatments. The bars represent the average (±SE) of biological repeats. NaCl-3, 5, and 7 represent 3%, 5%, and 7% salt concentrations, respectively. Asterisks indicate statistically significant differences between groups (Student's t-test): * and ** indicating significance level was accepted at P ≤ 0.05 and P < 0.01, respectively, ns: no significant difference, as compared to control.
Paper: Transcriptomic Responses of Cordyceps militaris to Salt Treatment During Cordycepins Production. Gongbo Lv, et al. Front Nutr. 2021;8:793795. PMC8733472, F6
Pathway figure: Transcriptomic Responses of Cordyceps militaris to Salt Treatment During Cordycepins Production
